Organism: Homo sapiens
Category: Drug Action

Compounds and other labels in the diagram:
Niclosamide

Pathway: Niclosamide Drug Metabolism Action Pathway (PW145807)